Reaction: 2 alpha-D-Glucose 1-phosphate <-> alpha-D-Glucose + alpha-D-Glucose 1,6-bisphosphate (SABIO-RK)